Organism: Campylobacter jejuni subsp. jejuni serotype O:2 (strain ATCC 700819 / NCTC 11168)

Sub-pathway: L-isoleucine from 2-oxobutanoate
Step 2 of 4: Ketol-acid reductoisomerase (NADP(+)), gene ilvC (Cj0632), UniProt Q9PHN5, EC 1.1.1.86
  (2R)-2,3-dihydroxy-3-methylbutanoate + NADP(+) = (2S)-2-acetolactate + NADPH + H(+) [RHEA:22068]
  (2R,3R)-2,3-dihydroxy-3-methylpentanoate + NADP(+) = (S)-2-ethyl-2-hydroxy-3-oxobutanoate + NADPH + H(+) [RHEA:13493]
  Cofactors: Mg(2+)
  Function: Involved in the biosynthesis of branched-chain amino acids (BCAA). Catalyzes an alkyl-migration followed by a ketol-acid reduction of (S)-2-acetolactate (S2AL) to yield (R)-2,3-dihydroxy-isovalerate. In the isomerase reaction, S2AL is rearranged via a Mg-dependent methyl migration to produce 3-hydroxy-3-methyl-2-ketobutyrate (HMKB). In the reductase reaction, this 2-ketoacid undergoes a metal-dependent reduction by NADPH to yield (R)-2,3-dihydroxy-isovalerate.
  Evidence for the pathway: by sequence model
Step 3 of 4: Dihydroxy-acid dehydratase, gene ilvD (Cj0013), UniProt Q9PJ98, EC 4.2.1.9
  (2R)-2,3-dihydroxy-3-methylbutanoate => 3-methyl-2-oxobutanoate + H2O [RHEA:24809]
  (2R,3R)-2,3-dihydroxy-3-methylpentanoate => (S)-3-methyl-2-oxopentanoate + H2O [RHEA:27694]
  Cofactors: [2Fe-2S] cluster, Mg(2+)
  Evidence for the pathway: by sequence model

Pathway: L-isoleucine biosynthesis (amino-acid biosynthesis) in Campylobacter jejuni subsp. jejuni serotype O:2 (strain ATCC 700819 / NCTC 11168).
